Caption: ABA functional pathway showing the proposed divergence in signaling of stomatal closure in different plant lineages. The left branch denotes the ABA pathway in fern and lycophyte species, and the right branch denotes the ABA pathway in seed plants. The left pathway shows that ABA is involved in spore germination and sex determination in ferns and lycophytes (), while ABA regulation of stomatal closure is absent owing to the lack of NO synthesis and the ABA-signaling pathway downstream of NO. The right pathway indicates that signal transduction for ABA-induced stomatal closure has evolved in seed plants (; ; ).
Paper: Stomatal morphology and physiology explain varied sensitivity to abscisic acid across vascular plant lineages. Lei Gong, et al. Plant Physiol. 2021 May;186(1):782-797. PMC8154066, F9
Pathway figure: Stomatal morphology and physiology explain varied sensitivity to abscisic acid across vascular plant lineages
